MNXR146961: aldehyde:acceptor oxidoreductase

Reaction: Reduced acceptor (MNXM1102419) + Fatty acid (MNXM739606) = an aldehyde (MNXM277) + Acceptor (MNXM8975) + H2O (WATER)
Not balanced or not checked.
Compounds:
- Reduced acceptor (MNXM1102419; keggC:C00030)
- Fatty acid (MNXM739606; keggC:C00162), CHO2*, charge 0, SMILES [*]C(=O)O
- an aldehyde (MNXM277; chebi:17478), CHO*, charge 0, SMILES [*]C=O
- Acceptor (MNXM8975; keggC:C00028)
- H2O (WATER; mnx:WATER), H2O, charge 0, SMILES [H]O[H]
EC numbers: 1.2.99.6 (carboxylate reductase); 1.2.99.7 (aldehyde dehydrogenase (FAD-independent))

The same reaction in each source database:
- KEGG R00638 (aldehyde:acceptor oxidoreductase): Aldehyde + Acceptor + H2O <=> Fatty acid + Reduced acceptor
